Adapalene
Organism: Homo sapiens

Receptors in cell-cell communication lists:
1. RARA (Retinoic acid receptor alpha): listed by MetaLinksDB; metabolite binding; score 823; metabolite activation
2. RARB (Retinoic acid receptor beta): listed by MetaLinksDB; metabolite binding; score 954; metabolite activation
3. RARG (Retinoic acid receptor gamma): listed by MetaLinksDB; metabolite binding; score 851; metabolite activation
4. RXRA (Retinoic acid receptor RXR-alpha): listed by MetaLinksDB; metabolite binding; score 800
5. RXRB (Retinoic acid receptor RXR-beta): listed by MetaLinksDB; metabolite binding; score 800; metabolite activation
6. RXRG (Retinoic acid receptor RXR-gamma): listed by MetaLinksDB; metabolite binding; score 800; metabolite activation